CMP-3-deoxy-D-manno-octulosonate biosynthesis in Actinobacillus pleuropneumoniae serotype 5b (strain L20)

Class: Nucleotide-sugar biosynthesis

Sub-pathway: CMP-3-deoxy-D-manno-octulosonate from 3-deoxy-D-manno-octulosonate and CTP
Step 1 of 1: 3-deoxy-manno-octulosonate cytidylyltransferase 1, gene kdsB1 (APL_0085), UniProt A3MYF7, EC 2.7.7.38
  3-deoxy-alpha-D-manno-oct-2-ulosonate + CTP = CMP-3-deoxy-beta-D-manno-octulosonate + diphosphate [RHEA:23448]
  Location: Cytoplasm
  Evidence for the pathway: by sequence model
Step 1 of 1: 3-deoxy-manno-octulosonate cytidylyltransferase 2, gene kdsB2 (APL_1577), UniProt A3N2M5, EC 2.7.7.38
  3-deoxy-alpha-D-manno-oct-2-ulosonate + CTP = CMP-3-deoxy-beta-D-manno-octulosonate + diphosphate [RHEA:23448]
  Location: Cytoplasm
  Evidence for the pathway: by sequence model
